A pathway in Rattus norvegicus.

How the pathway is wired (the order is not curated; it follows the arrows of the diagram):
1. Fructose -> Fructose transporters (Slc5a10:Slc2a2:Slc5a9:Slc2a5 complex)
2. Fructose transporters (Slc5a10:Slc2a2:Slc5a9:Slc2a5 complex) -> Fructose
3. Fructose => Glucose-6P (catalysed by Hk1)
4. Fructose => Fructose-1-P (catalysed by Khk)
5. Glucose-6P -> Glucose (catalysed by G6pc (G6pc1))
6. Glucose-6P <-> [Pentose Phosphate Pathway] (also taking part, side not shown in the drawing: [Glycogen Metabolism])
7. Glucose -> Glucose transporters (Slc2a2:Slc5a1:Slc2a5:Slc5a2 complex)
8. Glucose <=> Sorbitol (catalysed by Akr1b1)
9. Glucose -> Glucose-6P (catalysed by Hk1)
10. Glucose transporters (Slc2a2:Slc5a1:Slc2a5:Slc5a2 complex) -> Glucose
11. Sorbitol <=> Fructose (catalysed by Sord)
12. Fructose-1-P <-> Glyderaldehyde (also taking part, side not shown in the drawing: Dihydroxyacetone-P; catalysed by Aldob)
13. Glyderaldehyde => Dihydroxyacetone-P (catalysed by Tkfc)
14. Dihydroxyacetone-P <-> Glyceraldehyde 3P (catalysed by Tpi1)
15. Dihydroxyacetone-P -> [Diacylglycerol Synthesis]
16. Glyceraldehyde 3P <-> 1,3BP-Glycerate (catalysed by Gapdh)
17. 1,3BP-Glycerate <-> 3P-Glycerate (catalysed by (Pgk1, Pgk2))
18. 3P-Glycerate <-> 2P-Glycerate (catalysed by (Pgam1, Pgam2))
19. 2P-Glycerate <-> P-enolpyruvate (catalysed by (Eno1, Eno3, Eno2))
20. P-enolpyruvate -> Pyruvate (catalysed by (Pklr, Pkm))
21. Pyruvate <-> Lactate (catalysed by (Ldhb, Ldha))
22. Pyruvate -> Pyruvate
23. Pyruvate -> Oxalacetate (catalysed by Pc)
24. Pyruvate <-> Acetyl-CoA (catalysed by (Dlat, Dld, Pdha2, Pdhb, Pdhx, Pdha1))
25. Oxalacetate -> Citrate (also taking part, side not shown in the drawing: Acetyl-CoA; catalysed by Cs)
26. Oxalacetate -> Aspartate (catalysed by Got2)
27. [Diacylglycerol Synthesis] -> [Neutral lipid Synthesis Lipid Droplets]
28. Citrate -> Acetyl-CoA + Oxalacetate (catalysed by Acly)
29. Citrate <-> Citrate
30. Acetyl-CoA -> [Fatty Acid Synthesis]
31. [Fatty Acid Synthesis] -> [Neutral lipid Synthesis Lipid Droplets]
32. Aspartate <-> Oxalacetate (catalysed by Got1)
33. Aspartate <-> Aspartate
34. Oxalacetate -> P-enolpyruvate (catalysed by Pck1)
35. Oxalacetate -> Malate (catalysed by Mdh1)
36. Malate <-> Malate
37. Malate -> Oxalacetate (catalysed by Mdh2)
38. (Pdk1, Pdk3, Pdk2, Pdk4) -| (Dlat, Dld, Pdha2, Pdhb, Pdhx, Pdha1)
39. (Pdp2, Pdp1) stimulates (Dlat, Dld, Pdha2, Pdhb, Pdhx, Pdha1)
40. Fructose 6P <-> Glucose-6P (catalysed by Gpi)
41. Fructose 6P -> Fructose-1,6BP (catalysed by (Pfkl, Pfkp, Pfkm))
42. Fructose-1,6BP -> Fructose 6P (catalysed by Fbp1)
43. Fructose-1,6BP <-> Glyceraldehyde 3P (also taking part, side not shown in the drawing: Dihydroxyacetone-P; catalysed by (Aldoa, Aldoc, Aldob))

Also drawn, without a connecting line: Mpc1:mpc2 complex

Members (55): Dlat, Slc2a2, Tpi1, Slc5a1, Slc2a5, Pgk1, Gpi, Dld, Pdha2, Pgam1, Pdp2, Pdhb, Pdhx, Gapdh, Pklr, Mpc1, Pdha1, Pkm, Aldoa, Pgk2, Pdp1, Slc5a2, Hk1, Aldoc, Aldob, Mpc2, Pdk1, Pdk3, Pdk2, Pdk4, Fbp1, Pc, Acly, Pfkl, Pfkp, Pfkm, Tkfc, Sord, Khk, Akr1b1, G6pc1, Pgam2, Eno1, Eno3, Eno2, Pck1, Got1, Got2, Mdh2, Mdh1, Cs, Ldhb, Ldha, Slc5a10, Slc5a9

Compounds: 1,3BP-Glycerate, Pyruvate, Glucose, Fructose 6P, P-enolpyruvate, Lactate, 3P-Glycerate, Acetyl-CoA, 2P-Glycerate, Dihydroxyacetone-P, Fructose-1,6BP, Glucose-6P, Glyceraldehyde 3P, Oxalacetate, Malate, Aspartate, Citrate, Fructose, Sorbitol, Fructose-1-P, Glyderaldehyde

Pathway name: Hexoses metabolism in proximal tubules
Organism: Rattus norvegicus. WikiPathways WP3916.
Classified as: classic metabolic pathway; carbohydrate metabolic pathway; disease of metabolism; acquired metabolic disease; inherited metabolic disorder; glycolysis/gluconeogenesis pathway; epithelial cell of proximal tubule

This pathways features carbohydrates metabolism in proximal tubules, and is ment to be used to visualize RNA chip expression data.

Linked pathways: Pentose Phosphate Pathway; Glycogen Metabolism; Fatty Acid Synthesis; Neutral lipid Synthesis Lipid Droplets; Diacylglycerol Synthesis
Diagram labels: Extracellular; Cytosol; Polyol Pathway specific steps; Low affinity for fructose; Rate limiting step; Mitochondrion
Notes on components:
- Pklr: Make sure to differentiate between M1 and M2 isoform
- Pkm: 2 Isoforms: L Liver and R red cells
- Ldhb: 2 Isoforms: L Liver and R red cells
- Ldha: Make sure to differentiate between M1 and M2 isoform
References:
- Fukuzawa T et al. (2013) SGLT5 reabsorbs fructose in the kidney but its deficiency paradoxically exacerbates hepatic steatosis induced by fructose. PLoS One. PMID 23451068
- Grempler R et al. (2012) Functional characterisation of human SGLT-5 as a novel kidney-specific sodium-dependent sugar transporter FEBS Lett.. PMID 22212718
- Tazawa S et al. (2005) SLC5A9/SGLT4, a new Na+-dependent glucose transporter, is an essential transporter for mannose, 1,5-anhydro-D-glucitol, and fructose. Life Sci.. PMID 15607332
- Gonzalez-Vicente A et al. (2018) Transcriptome signature for dietary fructose-specific changes in rat renal cortex: A quantitative approach to physiological relevance. PLoS One. PMID 30067804
- Gonzalez-Vicente A et al. (2019) Fructose reabsorption by rat proximal tubules: role of Na+-linked cotransporters and the effect of dietary fructose. Am J Physiol Renal Physiol. PMID 30565998